B cells
Organism: Homo sapiens
Source: PanglaoDB, cell type

Members (115):
1. B3GAT1, BACH2, BANK1, BCL11A, BIRC3, BLNK, BST1, BTLA, CCR7, CD14, CD19, CD2, CD22, CD24, CD27, CD38, CD40, CD5, CD52, CD55, CD69, CD70, CD72, CD74, CD79A, CD79B, CD80, CD86, CMAHP, CR2, CRELD2, CXCR4, DERL3, DNTT, DOK3, EAF2, EBF1, EDEM1, EDEM2, FCER2, FCHSD2, FCMR, FCRLA, FKBP11, FLI1, HLA-DQA1, HLA-DRA, HMGA1, HVCN1, IFIT3
2. IGHA1, IGHD, IGHG1, IGHG3, IGHG4, IGHM, IGKC, IGLC1, IGLC2, IGLC3, IGLL1, IGLV1-36, IGLV1-40, IGLV1-44, IGLV1-47, IGLV1-50, IGLV1-51, IGLV10-54, IGLV11-55, IL21R, IRAG2, IRF4, JCHAIN, KLHL6, LAIR1, LTB, LY6D, MME, MS4A1, MSH5, MZB1, NIBAN3, P13373, P20693, PAX5, PDCD1, POLD4, POU2AF1, PTPRC, PWWP3A, PXK, Q80ZE3, Q9QXE4, RALGPS2, RASGRP3, SCD, SDC1, SEC61A1, SEMA6D, SLAMF6
3. SMAP2, SPCS3, SPIB, SPN, SWAP70, TENT5C, TLR9, TNFRSF13B, TNFRSF13C, TNFRSF17, TNFRSF9, TNFSF4, TXNDC11, VPREB1, VPREB3